EC 3.1.26.3: ribonuclease III (BRENDA) (part 6 of 7)
Reaction: Endonucleolytic cleavage to 5'-phosphomonoester

Nicholson, A.W. Ribonuclease III mechanisms of double-stranded RNA cleavage (2013), Wiley Interdiscip. Rev. RNA, 5, 31-48.
Organisms: Aquifex aeolicus, Escherichia coli, Homo sapiens, Saccharomyces cerevisiae, Schizosaccharomyces pombe, Giardia intestinalis, Mycobacterium tuberculosis, Mycobacterium tuberculosis H37Rv, Thermotoga maritima
Function: evolution (the enzyme belongs to the ribonuclease III (RNase III) family of divalent-metal-ion-dependent phosphodiesterases. RNase III family members share a unique fold (RNase III domain) that can dimerize to form a structure that binds dsRNA and cleaves phosphodiesters on each strand, providing the characteristic 2 nt, 3'-overhang product ends. Domain structures of ribonuclease III family polypeptides, overview) [Escherichia coli, Saccharomyces cerevisiae, Schizosaccharomyces pombe, Aquifex aeolicus, Thermotoga maritima, Mycobacterium tuberculosis, Giardia intestinalis]; evolution (the enzyme belongs to the the ribonuclease III (RNase III) family of divalent-metal-ion-dependent phosphodiesterases. RNase III family members share a unique fold (RNase III domain) that can dimerize to form a structure that binds dsRNA and cleaves phosphodiesters on each strand, providing the characteristic 2 nt, 3'-overhang product ends. Domain structures of ribonuclease III family polypeptides, overview) [Homo sapiens]; features of the Rnt1p-substrate interaction contributing to processing reactivity, overview. Structure analysis and comparison to other enzyme family members, overview [Saccharomyces cerevisiae]; structure analysis and comparison to other enzyme family members, overview [Escherichia coli, Schizosaccharomyces pombe, Aquifex aeolicus, Thermotoga maritima, Mycobacterium tuberculosis]; structure analysis and comparison to other enzyme family members, overview. Additional domains, including the dsRNA-binding and PAZ domains, that cooperate with the RNase III domain to select target sites, regulate activity, confer processivity, and support the recognition of structurally diverse substrates [Homo sapiens, Giardia intestinalis]; physiological function (processing of dsRNA by the enzyme is an essential step in the maturation and decay of coding and noncoding RNAs, including miRNAs and siRNAs) [Homo sapiens, Aquifex aeolicus, Thermotoga maritima, Mycobacterium tuberculosis, Giardia intestinalis]; physiological function (processing of dsRNA by the enzyme is an essential step in the maturation and decay of coding and noncoding RNAs, including miRNAs and siRNAs. RNase III is negatively regulated by the macrodomain protein, YmdB, and might be dependent upon the direct interaction of the two proteins. The enzyme's catalytic activity is also subject to positive regulation. The T7 bacteriophage expresses a protein kinase that phosphorylates RNase III and enhances catalytic activity about fourfold, as measured in vitro) [Escherichia coli]; physiological function (the enzyme is involved in RNA quality control. Processing of dsRNA by the enzyme is an essential step in the maturation and decay of coding and noncoding RNAs, including miRNAs and siRNAs) [Saccharomyces cerevisiae, Schizosaccharomyces pombe]
Localisation: cytoplasm (dicer) [Homo sapiens]; nucleus (drosha) [Homo sapiens]
Post-translational modification: phosphoprotein (phosphorylation on a serine in the RNase III domain activates the enzyme, the covalent modification facilitates product release, which is the rate-limiting step in the catalytic pathway) [Escherichia coli]
Variants: D44N (site-directed mutagenesis, the mutation does not fully inactivate the enzyme, and dsRNA cleavage occurs during crystallization of the mutant enzyme) [Aquifex aeolicus]
Subunits: homodimer [Escherichia coli, Saccharomyces cerevisiae, Schizosaccharomyces pombe, Aquifex aeolicus, Thermotoga maritima, Mycobacterium tuberculosis]; homodimer (the Drosha polypeptide possesses tandem RNase III domains and a C-terminal dsRBD. The RNase III domains form an intramolecular pseudodimer with two catalytic sites. The Drosha dsRBD structure shows an alpha1-alpha1 loop element with a dynamic, extended structure) [Homo sapiens]; homodimer (the minimal Dicer of Giardia intestinalis contains the PAZ and tandem RNase III domains, pseudodimeric RNase III domain) [Giardia intestinalis]; inability of the Drosha dsRBD to form a stable complex on its own with dsRNA. Dicer structure analysis, overview [Homo sapiens]
Crystal structure: crystal structure analysis of wild-type enzyme and D44N mutant enzyme [Aquifex aeolicus]; crystal structure analysis, PDB ID 1O0W [Thermotoga maritima]; crystal structure analysis, PDB ID 2A11 [Mycobacterium tuberculosis]; crystal structure analysis, PDB ID 2ffl, crystallographic analysis of the minimal Dicer of Giardia intestinalis, containing the PAZ and tandem RNase III domainsl [Giardia intestinalis]
Names used: Dicer [Homo sapiens, Giardia intestinalis]; Drosha [Homo sapiens]; Pac1p [Schizosaccharomyces pombe]; RNase III [Escherichia coli, Homo sapiens, Saccharomyces cerevisiae, Schizosaccharomyces pombe, Aquifex aeolicus, Thermotoga maritima, Mycobacterium tuberculosis, Giardia intestinalis]; Rnt1p [Saccharomyces cerevisiae]

Rath, E.C.; Pitman, S.; Cho, K.H.; Bai, Y. Identification of streptococcal small RNAs that are putative targets of RNase III through bioinformatics analysis of RNA sequencing data (2017), BMC Bioinformatics, 18, 540 .
Organisms: Streptococcus pyogenes, Streptococcus pyogenes HSC5, Streptococcus pyogenes serotype 14, Streptococcus pyogenes serotype 14 HSC5
Protein: serotype 14 [Streptococcus pyogenes, Streptococcus pyogenes HSC5]
Substrates and products: the endoribonuclease RNase III cleaves double-stranded RNAs, which can be formed during the interaction between an sRNA and target mRNAs [Streptococcus pyogenes, Streptococcus pyogenes serotype 14, Streptococcus pyogenes serotype 14 HSC5, Streptococcus pyogenes HSC5]
Function: development of a custom script that can detect intergenic regions of the Streptococcus pyogenes genome. A differential expression analysis with Cufflinks and Stringtie identifies the intergenic regions whose expression is influenced by the RNase III gene deletion, identification of trans-acting sRNAs that can be substrates of RNase III. Analysis of sRNA degradation [Streptococcus pyogenes, Streptococcus pyogenes serotype 14]; physiological function (the endoribonuclease RNase III cleaves double stranded RNAs, which can be formed during the interaction between an sRNA and target mRNAs, identification of transacting sRNAs that can be substrates of RNase III) [Streptococcus pyogenes, Streptococcus pyogenes serotype 14]
Variants: creation of an RNase III null mutant of Streptococcus pyogenes by RNase III gene deletion [Streptococcus pyogenes, Streptococcus pyogenes serotype 14]
Cloning: recombinant expression of wild-type and mutant enzymes in Escherichia coli Top10 cells [Streptococcus pyogenes, Streptococcus pyogenes serotype 14]
Names used: RNase III [Streptococcus pyogenes, Streptococcus pyogenes serotype 14]

Saramago, M.; Robledo, M.; Matos, R.; Jimenez-Zurdo, J.; Arraiano, C. Sinorhizobium meliloti RNase III catalytic features and impact on symbiosis (2018), Front. Genet., 9, 350 .
Organisms: Sinorhizobium meliloti
Protein: rnc (Q92R47) (i.e. Ensifer meliloti or Sinorhizobium meliloti)
Natural substrates and products: enzyme SmRNase III is double-strand specific and exhibits different preference for endogenous RNA substrates
Substrates and products: R1.1 RNA + H2O -> ? (R1.1 is a structured 60 nucleotides (nt)-long RNA molecule containing an asymmetric (4 nt/5 nt) internal loop, and it comes from the phage T7 early region between genes 1.0 and 1.1. This RNA contains an RNase III primary cleavage site (a) that is recognized in vivo and in vitro, and a secondary site (b) that is cleaved only in vitro. RNase III is known to cleave R1.1 at these two preferred sites (a and b) in a metal cofactor-dependent manner. Strictly metal cofactor-dependent activity of SmRNase III on the model R1.1 substrate)
Metals and ions: Mg2+ (activates, required); Mn2+ (activates, required, best metal ion at 0.1-50 mM, inhibitory at 100 mM); Ca2+ does not likely support enzyme activity. Strictly metal cofactor-dependent activity of SmRNase III on the model R1.1 substrate
Inhibitors (-): Mn2+ (activates at 0.1-50 mM, inhibitory at 100 mM)
Function: evolution (members of the ribonuclease (RNase) III family of enzymes are metal-dependent double-strand specific endoribonucleases. They are ubiquitously found and eukaryotic RNase III-like enzymes include Dicer and Drosha, involved in RNA processing and RNA interference. SmRNase III is a typical double-strand specific endoribonuclease, but with a minimal substrate length requirement different from that of its enterobacterial orthologue); malfunction (SmRNase III loss-of-function neither compromises viability nor alters morphology of Sinorhizobium meliloti cells, but influences growth, nodulation kinetics, the onset of nitrogen fixation and the overall symbiotic efficiency of this bacterium on the roots of its legume host, alfalfa, which ultimately affects plant growth. Appearance of pink nodules. Symbiotic phenotype of the SmDELTArnc mutant); probably a major role of the ultraconserved E125 amino acid in the metal-dependent catalysis mediated by enzyme SmRNase III; physiological function (SmRNase III degrades endogenous RNA substrates of diverse biogenesis with different efficiency, and is involved in the maturation of the 23S rRNA. Impact of SmRNase III on nodulation and symbiotic nitrogen fixation in plants. Enzyme SmRNase III influences free-living growth and symbiotic performance of Sinorhizobium meliloti on alfalfa roots)
Variants: E125A (site-directed mutagenesis, the mutation does not compromise wild-type enzyme SmRNase III dimerization ability); E125Q (site-directed mutagenesis, mutation does not compromise wild-type enzyme SmRNase III dimerization ability); an enzyme deletion mutant SmDELTArnc shows a symbiotic phenotype. Plants inoculated with the wild-type and complemented strains developed significantly longer shoots than those inoculated with the mutant bacteria, SmDELTArnc or SmDELTArnc (pSRK), which are similar to those of the control mock-treated plants
pH optimum: 8 (assay at)
Temperature optimum: 37 °C (assay at)
Cloning: gene rnc, DNA and amino acid sequence determination and analysis, sequence comparisons and phylogenetic tree, recombinant expression of His-tagged wild-type and mutant enzymes in Escherichia coli strain BL21(DE3) recArnc105. This strain, carrying an RNase III mutation, is used because it blocks the autoregulation of SmRNase III by the endogenous Escherichia coli homolog, resulting in a higher yield of the enzyme upon overexpression
Purification: recombinant His-tagged wild-type and mutant enzymes from Escherichia coli strain BL21(DE3)recArnc105 by nickel affinity chromatography and gel filtration
Names used: RNase III; RNase III-like protein; rnc; SmRNase III

Setinova, D.; Smidova, K.; Pohl, P.; Music, I.; Bobek, J. RNase III-binding-mRNAs revealed novel complementary transcripts in Streptomyces (2017), Front. Microbiol., 8, 2693 .
Organisms: Streptomyces coelicolor, Streptomyces coelicolor A3(2), Streptomyces coelicolor ATCC BAA-471, Streptomyces coelicolor M145
Protein: rnc (Q9ZBQ7) [Streptomyces coelicolor, Streptomyces coelicolor A3(2), Streptomyces coelicolor ATCC BAA-471, Streptomyces coelicolor M145]
Substrates and products: RNase III digests mRNA transcripts of genes SCO3982 to SCO3988 and SCO5737 unattended (i.e. without asRNA), whereas another unattended transcript, of gene SCO0762, is not cleaved. Determination of asRNAs to mRNAs that bind RNase III in vitro, overview [Streptomyces coelicolor, Streptomyces coelicolor A3(2), Streptomyces coelicolor ATCC BAA-471, Streptomyces coelicolor M145]
Function: necessity of involvement of other transcripts for the binding of the double-strand-specific enzyme to the mRNAs is still unknown in the case of Streptomyces [Streptomyces coelicolor]
Source tissue: wild-type and JSE1880 rnc-mutant strains are cultivated on solid R2YE medium [Streptomyces coelicolor]
Variants: generation of the RNase III-deletion strain derivative M145 rnc::aac(3)IV, JSE1880 rnc-mutant strain, comparison of gene expression between the Streptomyces coelicolor M145 wild-type strain and the JSE1880 rnc-mutant strain. In silico search for sRNA genes adjacent to mRNAs that are upregulated in rnc mutant, detailed overview [Streptomyces coelicolor]
Names used: RNase III [Streptomyces coelicolor]; rnc [Streptomyces coelicolor]

Wu, C.X.; Xu, X.J.; Zheng, K.; Liu, F.; Yang, X.D.; Chen, C.F.; Chen, H.C.; Liu, Z.F. Characterization of ribonuclease III from Brucella (2016), Gene, 579, 183-192 .
Organisms: Brucella melitensis, Brucella melitensis 027
Protein: isolated from an aborted goat [Brucella melitensis, Brucella melitensis 027]
Substrates and products: analysis of the ability of different metal ions and substrates to support the activity of RNase III in vitro, overview. Brucella melitensis sRNA and Homo sapiens pre-miRNAs as substrates: BM-pri-0015, BM-pre-0015, Has-let-7a-1, and Has-mir-16-1, transcripted by standard T7 transcription kit with [alpha-32P]-UTP labeling. BM-pri-0015 is 300 nt in length, while BM-pre-0015, Has-let-7a-1, and Has-mir-16-1 are about 70 nt. All the transcript sequences are featured with stem-loop structures. Bm-RNase III can not only bind prokaryotic sRNA, but also bind eukaryotic pre-miRNAs [Brucella melitensis, Brucella melitensis 027]
Metals and ions: Mg2+ (required) [Brucella melitensis]; Mn2+ (required) [Brucella melitensis]; cleavage activity of Bm-RNase III is bivalent metal cations-dependent [Brucella melitensis]
Function: evolution (the enzyme is a member of the RNase III superfamily) [Brucella melitensis]; malfunction (Bm-RNase III is differently expressed in Brucella virulence strain 027 and vaccine strain M5-90) [Brucella melitensis]; cleavage activity of Bm-RNase III is bivalent metal cations- and alkaline buffer-dependent. Glu133 is required for catalytic activity. Three-dimensional structural model of Bm-RNase III based on homology modeling, overview [Brucella melitensis]; physiological function (bacterial ribonuclease III (RNase III) is a highly conserved endonuclease, which plays pivotal roles in RNA maturation and decay pathways by cleaving double-stranded structure of RNAs. Brucella melitensis RNase III can efficiently bind and cleave stem-loop structure of small RNA, and might participate in regulation of virulence in Brucella. Brucella melitensis BM-pri-0015 and BM-pre-0015 containing double strand RNA structure, and Homo sapiens pre-miRNAs Hsa-let-7a-1 and Hsa-mir-16-1 obtained from miRBase are substrates of Bm-RNase III) [Brucella melitensis]
Variants: D61A (site-directed mutagenesis) [Brucella melitensis]; E133A (site-directed mutagenesis) [Brucella melitensis]; E54A (site-directed mutagenesis) [Brucella melitensis]; E81A (site-directed mutagenesis) [Brucella melitensis]
Subunits: homodimer (three-dimensional structural model of Bm-RNase III based on homology modeling, best model structure is generated using 1o0w template from protein database, overview) [Brucella melitensis]
pH optimum: 8 (assay at) [Brucella melitensis]
pH range: cleavage activity of Bm-RNase III is alkaline buffer-dependent [Brucella melitensis]
Temperature optimum: 37 °C (assay at) [Brucella melitensis]
Cloning: gene rncS, DNA and amino acid sequence determination and analysis, sequence comparisons, Bm-RNase III is differently expressed in Brucella virulence strain 027 and vaccine strain M5-90 [Brucella melitensis]
Names used: Bm-RNase III [Brucella melitensis]; RNase III [Brucella melitensis]; rncS [Brucella melitensis]

Carzaniga, T.; Deho, G.; Briani, F. RNase III-independent autogenous regulation of Escherichia coli polynucleotide phosphorylase via translational repression (2015), J. Bacteriol., 197, 1931-1938 .
Organisms: Escherichia coli
Protein: rnc (P0A7Y0)
Function: physiological function (the complex posttranscriptional regulation mechanism of the Escherichia coli pnp gene, which encodes the phosphorolytic exoribonuclease polynucleotide phosphorylase (PNPase), involves two endoribonucleases, namely, RNase III and RNase E, and PNPase itself, which thus autoregulates its own expression. Autogenous regulation of Escherichia coli PNPase via translational repression is RNase III-independent. The target of PNPase is a mature pnp mRNA previously processed at its 5' end by RNase III, rather than the primary pnp transcript (RNase III-dependent models). PNPase also regulates its own expression via a reversible RNase III-independent pathway acting upstream from the RNase III-dependent branch. This pathway requires the PNPase RNA binding domains KH and S1 but not its phosphorolytic activity. The RNase III-independent autoregulation of PNPase seem to occur at the level of translational repression, possibly by competition for pnp primary transcript between PNPase and the ribosomal protein S1)
Names used: RNase III

Anacker, M.L.; Drecktrah, D.; LeCoultre, R.D.; Lybecker, M.; Samuels, D.S. RNase III processing of rRNA in the Lyme disease spirochete Borrelia burgdorferi (2018), J. Bacteriol., 200, e00035-18 .
Organisms: Borreliella burgdorferi
Protein: rnc (O51648) (strains B31-A3 and 297 (BbAH130))
Substrates and products: cleavage of an artificial 23S rRNA stem-loop substrate by the wild-type enzyme. The sequence is composed of the double-stranded stem portion of the Borrelia burgdorferi 23S rRNA transcript with a loop of four unmatched nucleotides. Modelling for rRNA processing, overview
Function: malfunction (a chromosomal rncBb gene exhibits a pleiotropic phenotype, including decreased growth rate and increased cell length. RNase III mutant is viable but has altered processing of rRNA, phenotype, overview); physiological function (endoribonuclease III (RNase III) is involved in processing the 23S rRNA in Borrelia burgdorferi. The enzyme is RNase III required for the full maturation of the 23S rRNA but not for the 5S rRNA nor for the 16S rRNA. Several ribonucleases, including RNase III, are involved in the production of ribosomes. RNase III is not essential in Borrelia burgdorferi)
Variants: generation of an rnc null mutant in Borrelia burgdorferi that exhibits a pleiotropic phenotype, including decreased growth rate and increased cell length. The chromosomal rncBb gene is replaced through homologous recombination with the gentamicin resistance cassette flgBp-aacC1. Mutant rncBb operon structure. The RNase III mutant is viable but has altered processing of rRNA, phenotype, overview
pH optimum: 8.5 (assay at)
Temperature optimum: 37 °C (assay at)
Cloning: gene rnc, rnc is carried on the chromosome, in a region dense with genes related to translation, two polycistronic transcripts
Names used: BB_0705; endoribonuclease III; RNase III; rnc

Yang, L.; Wang, Y.L.; Dai, J.C.; Liu, M.; Li, X.; Tang, H. Biochemical properties of Bacillus Calmette Guerin ribonuclease III (2016), J. Basic Microbiol., 56, 392-404 .
Organisms: Mycobacterium tuberculosis variant bovis, Mycobacterium tuberculosis variant bovis Pasteur 1173P2
Protein: A0A0H3M8A2 (live attenuated Bacillus Calmette Guerin strain, Pasteur strain) [Mycobacterium tuberculosis variant bovis, Mycobacterium tuberculosis variant bovis Pasteur 1173P2]
Reaction and mechanism: Endonucleolytic cleavage to a 5'-phosphomonoester (catalytic mechanism of RNase III, overview. RNase III activates water as a nucleophile to hydrolyze target site phosphodiesters, creating 3'-hydroxyl, 5'-phosphomonoester product termini, Mg2+ serves as the ion facilitating departure of the 3'-oxygen atom, while Mg2+ binds and activates the water nucleophile. And both metal ions may coordinate to both the nucleophile and the nonbridging phosphoryl oxygen to stabilize the in-line geometry required for phosphoryl transfer reactions) [Mycobacterium tuberculosis variant bovis]
Substrates and products: the recombinant RNase III from Bacillus Calmette Guerin (BCG-RNase III) cleaves small hairpin RNA based on the conserved stem structure associated with Mycobacterium 16S ribosomal RNA precursor at specific sites, remnant endogenous ribonucleases from the expression host have no effect on cleavage assays. BCG-16S [hp] RNA is synthesized using 2.5 U/ml T7 RNA polymerase at 42°C for 4 h. The specific activity of the alpha-32P-UTP in the transcription reactions is 200 Ci/mol [Mycobacterium tuberculosis variant bovis, Mycobacterium tuberculosis variant bovis Pasteur 1173P2]
Metals and ions: Co2+ (required, activates) [Mycobacterium tuberculosis variant bovis]; Mg2+ (required, activates) [Mycobacterium tuberculosis variant bovis]; Mn2+ (required, activates) [Mycobacterium tuberculosis variant bovis]; the enzyme recognizes RNA motifs and cleaves substrates at specific sites in a divalent-metal-ion-dependent manner. The RNA cleavage activity of the enzyme can be supported by Mg2+, Mn2+, and Co2+ and enhanced with the increasing salt concentration. BCGRNase III can exploit Mg2+, Mn2+, and Co2+, but not Ni2+, Ca2+, Zn2+, and Cu2+, as a cofactors to show RNA cleavage activity. The maximum activity of the enzyme supported by Mn2+ ions is 0.12fold higher than that supported by Mg2+ ions [Mycobacterium tuberculosis variant bovis]
Inhibitors (-): EDTA (complete inhibition) [Mycobacterium tuberculosis variant bovis]
KM: Michaelis-Menten kinetics [Mycobacterium tuberculosis variant bovis]
Function: evolution (the enzyme is a member of the ribonuclease III (RNase III) family) [Mycobacterium tuberculosis variant bovis]; malfunction (in enzyme mutants E44A and D48A, the bond between the residue E44 and Mg2+ is broken and the bond between the residue D48 and Mg2+ interrupted. The proper positioning of Mg2+ ion in catalytic centre fails because of these broken bonds. The enzyme is deactivated by preventing the formation of trigonal bipyramidal pentavalent phosphorane intermediate) [Mycobacterium tuberculosis variant bovis]; members of ribonuclease III (RNase III) family recognize RNA motifs and cleave substrates at specific sites in a divalent-metal-ion-dependent manner. The residues E44 and D48 in BCG-RNase III are highly conserved and essential for catalytic activity [Mycobacterium tuberculosis variant bovis]
Variants: D48A (site-directed mutagenesis, catalytically inactive mutant) [Mycobacterium tuberculosis variant bovis]; E44A (site-directed mutagenesis, catalytically inactive mutant) [Mycobacterium tuberculosis variant bovis]
Subunits: x * 52000, recombinant GST-tagged RNase III, SDS-PAGE, x * 26000, recombinant detagged enzyme, SDS-PAGE [Mycobacterium tuberculosis variant bovis]
pH optimum: 7.5 [Mycobacterium tuberculosis variant bovis]
pH range: 6-10 (activity range, recombinant enzyme) [Mycobacterium tuberculosis variant bovis]
Temperature optimum: 37 °C [Mycobacterium tuberculosis variant bovis]
Temperature range: 30-55 °C (activity range, recombinant enzyme, inactivation at 60°C and above) [Mycobacterium tuberculosis variant bovis]
Cloning: gene rnc, recombinant expression of wild-type and mutant GST-tagged enzymes in Escherichia coli strain Bl21(DE3) [Mycobacterium tuberculosis variant bovis]
Purification: recombinant wild-type and mutant GST-tagged enzymes from Escherichia coli strain Bl21(DE3) by glutathione affinity chromatography, tag cleavage by thrombin, and 4-aminobenzamidine affinity chromatography to remove thrombin, followed by gel filtration, to homogeneity [Mycobacterium tuberculosis variant bovis]
Names used: BCG-RNase III [Mycobacterium tuberculosis variant bovis]; RNase III [Mycobacterium tuberculosis variant bovis]; rnc [Mycobacterium tuberculosis variant bovis]

Lim, B.; Sim, M.; Lee, H.; Hyun, S.; Lee, Y.; Hahn, Y.; Shin, E.; Lee, K. Regulation of Escherichia coli RNase III activity (2015), J. Microbiol., 53, 487-494 .
Organisms: Aquifex aeolicus, Escherichia coli
Protein: rnc (O67082) [Aquifex aeolicus]; rnc (P0A7Y0) [Escherichia coli]
Reaction and mechanism: Endonucleolytic cleavage to a 5'-phosphomonoester (mechanism of RNase III catalytic action, overview. Endoribonucleolytic activity of RNase III produces 2-nucleotide 3'-OH overhang at the end of dsRNA substrates) [Escherichia coli]
Substrates and products: bdm, corA, mltD, proU, betT, and proP mRNAs are used as RNase III substrates, cleavage site determination reveals that no distinct consensus sequences, which would account for the specificity of RNase III recognition and cleavage process, are observed when in vivo RNase III substrates are analyzed [Escherichia coli]
Metals and ions: Co2+ (activates) [Escherichia coli]; Mg2+ (RNase III requires two transition metal ions to stabilize the catalytic valley where it cleaves dsRNA. Mg2+ is the most favored metal ion in the case of Escherichia coli RNase III. Two Mg2+ ions interact with negatively charged amino acids and form a hydrogen bond with nucleotide residues of cleavage sites within each catalytic site) [Escherichia coli]; Mn2+ (activates) [Escherichia coli]; RNase III requires two transition metal ions to stabilize the catalytic valley where it cleaves dsRNAI [Aquifex aeolicus]; while Mn2+, Ni2+, and Co2+ can also support the catalytic activity of RNase III in vitro, extracellular levels of Ni2+ and Co2+ do not significantly alter RNase III activity [Escherichia coli]; Ni2+ (activates) [Escherichia coli]
Function: evolution (RNase III is a member of the phylogenetically highly conserved endoribonuclease III family) [Escherichia coli, Aquifex aeolicus]; metabolism (RNase III activity during various environmental stresses, overview) [Aquifex aeolicus]; metabolism (RNase III plays a key role in posttranscriptional regulatory pathways in Escherichia coli. RNase III-mediated regulation of environmental stress-related genes provide evidence of the critical role of RNase III in rapid cellular responses to various stress conditions. Although regulation of such genes by RNase III is essential for bacteria to adapt to a wide range of environmental conditions that they encounter in nature, the exact mode of substrate recognition and mechanisms underlying the regulation of RNase III activity is not fully understood, RNase III activity during various environmental stresses, overview. Mechanisms of RNase III-mediated regulation of a subgroup of mRNA species including bdm, betT, proP, and proU whose protein products are associated with the cellular response to osmotic stress) [Escherichia coli]; crystallographic and modeling studies of RNase III from Aquifex aeolicus suggest that highly conserved six negatively charged residues, including E40/D44/D107/E110 and E37/E64, create two potential RNA cleavage sites within the catalytic valley [Aquifex aeolicus]; physiological function (RNase III activity during various environmental stresses, overview) [Aquifex aeolicus]; physiological function (RNase III plays a role in rRNA and tRNA maturation in Escherichia coli. RNase III enzymatic activity can be regulated on multiple levels that include autoregulation by cleavage of its own mRNA message. The primary 30S rRNA transcript, which includes all of the rRNA genes, is cleaved by RNase III within the flanking double-stranded regions. This generates the 17S precursor of the 16S rRNA and the p23S precursor of the 23S rRNA. RNase III-mediated regulation of environmental stress-related genes provide evidence of the critical role of RNase III in rapid cellular responses to various stress conditions. Although regulation of such genes by RNase III is essential for bacteria to adapt to a wide range of environmental conditions that they encounter in nature, the exact mode of substrate recognition and mechanisms underlying the regulation of RNase III activity is not fully understood, RNase III activity during various environmental stresses, overview. Osmoregulation of RNase III activity, the osmoregulatory K+ uptake is mediated by the Trk and Kdp transporters. Analysis of substrate RNA molecules bound to RNase III by in vivo crosslinking and immunoprecipitation of RNase III indicated that downregulation of RNase III cleavage activity under hyperosmotic stress is caused by the decreased RNA binding capacity of RNase III. Autoregulation, Modulation of RNase III activity induced by antibiotic stress. RNase III can also be regulated by trans-acting factors, e.g. YmdB. T7 protein kinase positively regulates RNase III in Escherichia coli) [Escherichia coli]
Expression: down-regulated (the RNase III operon includes the rnc and era genes encoding RNase III and Era proteins, respectively. RNase III cleaves its own leader RNA, causing instability of its mRNA. Thus, RNase III can repress its own synthesis and also that of Era, because era is transcriptionally and translationally coupled to rnc expression. Era function is critical for maintaining cell growth and cell division rate in Escherichia coli, so that the regulation of Era levels by RNase III has been proposed as an important feature of the Escherichia coli cell cycle) [Escherichia coli]
Post-translational modification: phosphoprotein (RNase III undergoes serine phosphorylation in the T7 virus-infected cell, which enhances its catalytic activity by 3-5 fold) [Escherichia coli]
Subunits: dimer (the active form of Escherichia coli RNase III consists of an endonuclease domain (EndoND) and a double stranded RNA binding domain (dsRBD) combined in a dimer of two 25 kDa polypeptides. The RNase III dsRBD exhibits an alphabetabetabetaalpha fold, which is a common form of eukaryotic proteins that recognize dsRNA. EndoND comprises seven alpha-helices and a 310 helix. It homodimerizes through hydrophobic interactions, creating a ball-and-socket junction and a large catalytic valley) [Escherichia coli]
Names used: RNase III [Escherichia coli, Aquifex aeolicus]; rnc [Aquifex aeolicus]

Gordon, G.; Cameron, J.; Pfleger, B. RNA sequencing identifies new RNase III cleavage sites in Escherichia coli and reveals increased regulation of mRNA (2017), mBio, 8, e00128-17 .
Organisms: Escherichia coli, Escherichia coli MG1693
Protein: rnc (P0A7Y0) [Escherichia coli, Escherichia coli MG1693]
Substrates and products: predicted secondary structure of substrates' RNase III sites, overview [Escherichia coli, Escherichia coli MG1693]
Metals and ions: Mg2+ (essentially required for activity) [Escherichia coli]
Function: malfunction (pyruvate dehydrogenase activity is increased in an rnc deletion mutant compared to the wild-type strain in early stationary phase, confirming the link between RNA turnover and regulation of pathway activity) [Escherichia coli]; metabolism (influence of different RNase activities, including RNase III, on central metabolism, overview) [Escherichia coli]; physiological function (RNase III is a widespread endoribonuclease that binds and cleaves double-stranded RNA in many critical transcripts. RNase III cleavage at additional sites found in RNA of genes aceEF, proP, tnaC, dctA, pheM, sdhC, yhhQ, glpT, aceK, and gluQ accelerate RNA decay, consistent with previously described targets wherein RNase III cleavage initiates rapid degradation of secondary messages by other RNases. In contrast, cleavage at three sites in the ahpF, pflB, and yajQ transcripts lead to stabilized secondary transcripts. Two other sites in hisL and pheM overlap with transcriptional attenuators that likely serve to ensure turnover of these highly structured RNAs. Many of the additional RNase III target sites are located on transcripts encoding metabolic enzymes, while two RNase III sites are located within transcripts encoding enzymes near a key metabolic node connecting glycolysis and the tricarboxylic acid (TCA) cycle) [Escherichia coli]
Variants: sequencing RNA from both an RNase III mutant (SK4455, rnc-14::DELTATn10 thyA715 rph-1) and the parental strain (MG1693, thyA715 rph-1) from which an RNase III mutant is derived [Escherichia coli]
pH optimum: 8 (assay at) [Escherichia coli]
Temperature optimum: 37 °C (assay at) [Escherichia coli]
Cloning: recombinant expression of His6-tagged wild-type and mutant enzymes in Escherichia coli strain BL21 [Escherichia coli]
Purification: recombinant His6-tagged wild-type and mutant enzymes from Escherichia coli strain BL21 by nickel affinity chromatography and dialysis [Escherichia coli]
Names used: RNase III [Escherichia coli]; rnc [Escherichia coli]